MTG2 (SGD:S000001211)
Organism: Saccharomyces cerevisiae S288C
Type: Gene Ontology causal activity model

Annotated activities:
- MTG2 has ribosome binding; part of mitochondrial large ribosomal subunit assembly [PMID 15591131]
Other statements:
- MTG2 (located in mitochondrial inner membrane) [PMID 15591131]